Operon: ypiA to ypiB operon
Species: Bacillus subtilis 168
Database: SubtiWiki

Genes in order:
1. ypiA (BSU_22590): unknown
2. ypiB
